Schematic diagram of a signalling pathway related to anti‐apoptotic or anti‐inflammatory effects of polydatin on LTA‐induced injury
Polydatin reduces Staphylococcus aureus lipoteichoic acid‐induced injury by attenuating reactive oxygen species generation and TLR2‐NFκB signalling. Gan Zhao, et al. J Cell Mol Med. 2017 Nov;21(11):2796-2808. PMC5661256, F7

Schematic diagram of a signalling pathway related to anti‐apoptotic or anti‐inflammatory effects of polydatin on LTA‐induced injury. LTA can induce NFκB activation in a TLR2‐dependent or TLR2‐independent manner, leading to the release of downstream pro‐inflammatory cytokines. Moreover, LTA can increase the level of intracellular ROS, which induce apoptosis via activating caspases 9 and 3. In addition, NFκB acts as a pro‐apoptotic regulator involved in apoptosis signalling. However, the treatment of PD can suppress LTA‐induced injury by attenuating ROS generation and TLR2‐NFκB activation.

Automatic matches of the figure's words to Homo sapiens gene names (unchecked): LTA, CASP9, CASP3
